An enzyme

[Reaction]
S-adenosyl-L-methionine + 5,3',4'-trihydroxy-3,7-dimethoxyflavone = S-adenosyl-L-homocysteine + 5,3'-dihydroxy-3,7,4'-trimethoxyflavone

[Reactions in KEGG]
S-Adenosyl-L-methionine + 3,7-Di-O-methylquercetin <=> S-Adenosyl-L-homocysteine + 3,7,4'-Tri-O-methylquercetin (R03456)

[Substrates]
S-adenosyl-L-methionine; 5,3',4'-trihydroxy-3,7-dimethoxyflavone

[Products]
S-adenosyl-L-homocysteine; 5,3'-dihydroxy-3,7,4'-trimethoxyflavone

[Pathways]
Flavone and flavonol biosynthesis (map00944)
Biosynthesis of secondary metabolites (map01110)

Name of this enzyme: 3,7-dimethylquercetin 4'-O-methyltransferase
EC 2.1.1.83
Class: Transferases > Transferring one-carbon groups > Methyltransferases
Systematic name: S-adenosyl-L-methionine:5,3',4'-trihydroxy-3,7-dimethoxyflavone 4'-O-methyltransferase
Also called: flavonol 4'-O-methyltransferase; flavonol 4'-methyltransferase; 4'-OMT; S-adenosyl-L-methionine:3',4',5-trihydroxy-3,7-dimethoxyflavone 4'-O-methyltransferase; 3,7-dimethylquercitin 4'-O-methyltransferase [mis-spelt]

[Comment]
3,7-Dimethylquercetagetin can also act as acceptor. Involved with EC 2.1.1.76 quercetin 3-O-methyltransferase and EC 2.1.1.82 3-methylquercetin 7-O-methyltransferase in the methylation of quercetin to 3,7,4'-trimethylquercetin in Chrysosplenium americanum. Does not act on flavones, dihydroflavonols, or their glucosides.

[History]
EC 2.1.1.83 created 1989

[References]
De Luca V and Ibrahim RK. Enzymatic synthesis of polymethylated flavonols in Chrysosplenium americanum. I. Partial purification and some properties of S-adenosyl-L-methionine:flavonol 3-, 6-, 7-, and 4'-O-methyltransferases. Arch Biochem Biophys 238:596-605 (1985) PMID:3994393
De Luca V and Ibrahim RK. Enzymatic synthesis of polymethylated flavonols in Chrysosplenium americanum. II. Substrate interaction and product inhibition studies of flavonol 3-, 6-, and 4'-O-methyltransferases. Arch Biochem Biophys 238:606-18 (1985) PMID:3994394
